chronic lymphocytic leukemia
Homo sapiens, PhosphoSitePlus disease-associated sites

Proteins with increased modification (5):
- ALOX5 (arachidonate 5-lipoxygenase): S524-p increased; PMID 26210919
- USP7 (ubiquitin specific peptidase 7): S18-p increased; PMID 28418900
- PRKCD (protein kinase C delta): T507-p increased; PMID 12393602
- FCER2 (Fc epsilon receptor II): S254-p increased; T314-p increased; S265-p increased; PMID 29763855
- AKT1 (AKT serine/threonine kinase 1): S473-p increased; T308-p increased; PMID 16940331
